Ortholog: presenilin, other
KEGG ortholog K06060
Symbol: PSENN

Pathways:
  Notch signaling pathway

Functional classification:
  KEGG modules > Functional set > Cellular processes > Cell signaling > M00682  Notch signaling
  Peptidases > Aspartic Peptidases > Family A22: presenilin family

References:
  Westlund B et al. Reverse genetic analysis of Caenorhabditis elegans presenilins reveals redundant  but unequal roles for sel-12 and hop-1 in Notch-pathway signaling. Proc Natl Acad Sci U S A 96:2497-502 (1999) doi:10.1073/pnas.96.5.2497
  Arduengo PM et al. The presenilin protein family member SPE-4 localizes to an ER/Golgi derived organelle and is required for proper cytoplasmic partitioning during Caenorhabditis elegans spermatogenesis. J Cell Sci 111 ( Pt 24):3645-54 (1998) PMID:9819355
